Review of Twenty Years of Research on the Regulation of Signaling Pathways by Natural Products in Breast Cancer
A Review of Twenty Years of Research on the Regulation of Signaling Pathways by Natural Products in Breast Cancer. Muhammad Naeem, et al. Molecules. 2022 Jun;27(11):3412. PMC9182524, F8

The synergistic effect of CUR and BBR against BC cells by inducing apoptosis. Apoptosis in BC cells is induced by a combination of CUR and BBR, mediated through the activation of the ERK signaling pathway. These two compounds work together to enhance JNK activation, phosphorylation of Bcl-2, and dissociation of the Beclin1/Bcl-2 complex in BC cells, eventually resulting in autophagic cell death. Bcl-2: B-cell lymphoma 2; Bax: BCL2-associated X protein; PARP: poly (ADP-ribose) polymerase; JNK: c-Jun N-terminal kinase; ERK: extracellular signal-regulated kinase. This figure is reproduced from Wang et al. [] (Creative Commons Attribution License (CC BY 4.0)).

Automatic matches of the figure's words to Homo sapiens gene names (unchecked): EPHB2, MAPK1, MAPK3, BCL2, BECN1, MAPK8, MAPK9, MAPK10, BCL2L10, BAX, PARP1, COL11A2, PARP2, PARP3, PARP4, PARP6, PARP8, PARP9, PARP10, PARP11, PARP12, PARP14, PARP15, PARP16, TNKS, TNKS2, TIPARP
